Organism: Homo sapiens
Source: PhosphoSitePlus regulatory sites

Modified sites with a known effect (6):
- T13 O-GlcNAc: KPVLPALtINPTIAE | function: protein stabilization; phosphorylation | process: cell cycle regulation; carcinogenesis, induced; cell motility, induced; cell growth, induced; signaling pathway regulation | note: promotes phosphorylation at MEK2-T394, activates MEK2/ERK1/2 signaling cascade | PMID 33226073
- S216 phosphorylation: KLCDFGVsGQLIDSM | domain Pkinase | function: enzymatic activity, inhibited | PMID 12506122
- S222 phosphorylation: VSGQLIDsMANSFVG | domain Pkinase | function: phosphorylation; enzymatic activity, induced | process: carcinogenesis, induced; carcinogenesis, altered; cell motility, induced; cell growth, induced; signaling pathway regulation | PMID 19106095; 19175691; 21893193; 33328637; 34262144
- S226 phosphorylation: LIDSMANsFVGTRSY | domain Pkinase | function: phosphorylation; enzymatic activity, induced | process: carcinogenesis, altered; cell motility, induced; cell growth, induced; signaling pathway regulation | PMID 19106095; 19175691; 21893193; 33328637
- S306 phosphorylation: RPPGRPVsGHGMDSR | domain Pkinase | function: molecular association, regulation; protein conformation | process: carcinogenesis, induced; cell motility, induced; cell adhesion, induced | protein binding: Akt1 (induced) | note: Interaction with AKT induces FOXO1 phosphorylation;  metastasis in nude mice | PMID 28225038
- T394 phosphorylation: LRLNQPGtPTRTAV_ | function: phosphorylation; enzymatic activity, induced | note: induces ERK1/2 phosphorylation | PMID 33226073

Protein: MAP2K2 (mitogen-activated protein kinase kinase 2)
Protein type: EC 2.7.12.2; KINASE; Kinase, protein; Protein kinase, STE; Protein kinase, dual-specificity (non-receptor)
UniProt: P36507
